MNXR183969: HMOG transaminase

Reaction: (R)-4-hydroxy-4-methyl-2-oxoglutarate + L-Amino-Acids = 4-hydroxy-4-methyl-L-glutamic acid + 2-Oxo-carboxylates
Not balanced or not checked.
Compounds:
- (R)-4-hydroxy-4-methyl-2-oxoglutarate (MNXM2196; metacycM:CPD-11855), C6H6O6, charge -2, SMILES C[C@@](O)(CC(=O)C(=O)[O-])C(=O)[O-]
- L-Amino-Acids (MNXM527727; seedM:cpd27352), C2H4NO2*, charge 0, SMILES [*][C@H]([NH3+])C(=O)[O-]
- 4-hydroxy-4-methyl-L-glutamic acid (MNXM37499; chebi:194201), C6H11NO5, charge 0, SMILES CC(O)(C[C@H](N)C(=O)O)C(=O)O
- 2-Oxo-carboxylates (MNXM481104; seedM:cpd21904), C2O3*, charge -1, SMILES [*]C(=O)C(=O)[O-]

The same reaction in each source database:
- ModelSEED rxn41307 (HMOG transaminase): CPD-187 + L-Amino-Acids = 2-Oxo-carboxylates + (2S,4S)-4-amino-2-hydroxy-2-methylpentanedioic acid
